# RBBP6
Organism: Homo sapiens

Complexes listed under this subunit:
- RBBP6 x2 [PDB; PDB:3ztg]
- HT_DM_Cluster302: TET3, TET2, RBBP6, TET1 [Compleat; PMID 22036573]